Organism: Fragaria vesca
Source: GreenCells
Tissue: leaf

Published markers (5):
- LOC101307319 (cysteine proteinase RD21a-like):  -
- LOC101295389 (cysteine proteinase RD21a):  -
- LOC101312696 (xylem cysteine proteinase 1):  -
- LOC101315219 (chitinase-like protein 2):  -
- LOC101311465 (chitinase-like protein 1):  -

Cell type: Xylem, leaf
